Candidate Homo sapiens genes, from OCR of the figure and alias matching: FRK, IFNG, LTB, PPIA, FST

Caption: Genes identified in the TGF beta pathway. The Kegg pathway for TGF beta signalling illustrating the significant genes identified by pathway express. Genes circled in red indicate genes indicate genes from the primary cell microarray dataset (Operon) and those in blue from the BPH-1 cell microarray dataset (Affymetrix). Continuous lines are upregulated genes whereas broken lines are down-regulated.
Paper: Stromal upregulation of lateral epithelial adhesions: Gene expression analysis of signalling pathways in prostate epithelium. Karen F Chambers, et al. J Biomed Sci. 2011;18(1):45-45. PMC3141633, F3
Pathway figure: Genes identified in the TGF beta pathway
